# Transfer of UDP-N-acetyl-D-mannosaminuronic acid: reactions of human microbiome metabolites

Source: MiMeDB, the Microbial Metabolites Database

## Reactions (main precursor => main product)
UDP-N-acetyl-α-D-mannosaminuronate => Uridine 5'-diphosphate; enzyme: UDP-N-acetyl-D-mannosaminuronic acid transferase; found in 1 microbe, among them Escherichia coli; source PathBank
Undecaprenyl-N-acetyl-alpha-D-glucosaminyl-pyrophosphate => Uridine 5'-diphosphate; enzyme: UDP-N-acetyl-D-mannosaminuronic acid transferase; found in 1 microbe, among them Escherichia coli; source PathBank